# 15-hydroxyprostaglandin dehydrogenase (NADP+)
EC 1.1.1.197
Class: Oxidoreductases > Acting on the CH-OH group of donors > With NAD+ or NADP+ as acceptor
Systematic name: (13E)-(15S)-11alpha,15-dihydroxy-9-oxoprost-13-enoate:NADP+ 15-oxidoreductase
Also called: NADP-dependent 15-hydroxyprostaglandin dehydrogenase; NADP-linked 15-hydroxyprostaglandin dehydrogenase; NADP-specific 15-hydroxyprostaglandin dehydrogenase; type II 15-hydroxyprostaglandin dehydrogenase; 15-hydroxyprostaglandin dehydrogenase (NADP)

[Reaction]
(13E)-(15S)-11alpha,15-dihydroxy-9-oxoprost-13-enoate + NADP+ = (13E)-11alpha-hydroxy-9,15-dioxoprost-13-enoate + NADPH + H+

[Reactions in KEGG]
Alprostadil + NADP+ <=> (13E)-11alpha-Hydroxy-9,15-dioxoprost-13-enoate + NADPH + H+ (R04552)

[Substrates]
(13E)-(15S)-11alpha,15-dihydroxy-9-oxoprost-13-enoate; NADP+

[Products]
(13E)-11alpha-hydroxy-9,15-dioxoprost-13-enoate; NADPH; H+

[Comment]
Acts on prostaglandins E2, F2alpha and B1, but not on prostaglandin D2 [cf. EC 1.1.1.141 15-hydroxyprostaglandin dehydrogenase (NAD+) and EC 1.1.1.196 15-hydroxyprostaglandin-D dehydrogenase (NADP+)]. May be identical with EC 1.1.1.189 prostaglandin-E2 9-reductase.

[Orthologs]
carbonyl reductase 1 (CBR1, K00079): human CBR1; Arabidopsis AT3G59710, AT5G51030, AT5G61830

[History]
EC 1.1.1.197 created 1984

[References]
Lee SC and Levine L. Prostaglandin metabolism. II. Identification of two 15-hydroxyprostaglandin dehydrogenase types. J Biol Chem 250:548-52 (1975) PMID:234431
Lee SC et al. Distribution of prostaglandin E 9-KETOREDUCTASE AND TYPES I and II 15-hydroxyprostaglandin dehydrogenase in swine kidney medulla and cortex. Biochemistry 14:142-5 (1975) PMID:803247
